Organism: Homo sapiens

Regulation collected from pathway and interaction resources:
1. EFNA5 (Ephrin-A5) activates [this gene product] [CellCall, CellChatDB, CellPhoneDB, CellTalkDB, DIP, DLRP, EMBRACE, Fantom5, HINT, HPMR, HPRD, ICELLNET, IntAct, Ramilowski2015, SIGNOR, STRING, SignaLink3, Wang, connectomeDB2020, iTALK; PMID 9330863, 15114347, 19836338, 23812375, 23959867, 33961781, 8755474, 24003208, 11114742, 18988627, 23331499, 9576626]
2. [this gene product] ([this gene product]) activates [this gene product] [DIP, HINT, HPRD, Kinexus, PhosphoSite, SIGNOR, iPTMnet, phosphoELM; PMID 23812375, 18708347, 19836338, 23959867, 25268696, 27660688, 8622893, 11136979, 14742708, 16680165, 21439481]
3. EFNA1 (Ephrin-A1) activates [this gene product] [CellCall, CellChatDB, CellPhoneDB, CellTalkDB, DIP, DLRP, EMBRACE, Fantom5, HPMR, HPRD, ICELLNET, Lit-BM-17, Ramilowski2015, SIGNOR, SPIKE, STRING, SignaLink3, Wang, connectomeDB2020, iTALK; PMID 9330863, 15114347, 19836338, 8755474, 24003208, 11114742, 10366629, 9576626, 16189514, 23331499]
4. EFNB3 (Ephrin-B3) activates [this gene product] [BioGRID, CellChatDB, CellPhoneDB, CellTalkDB, DIP, DLRP, EMBRACE, Fantom5, HINT, HPMR, HPRD, ICELLNET, IntAct, Ramilowski2015, SIGNOR, STRING, Wang, connectomeDB2020, iTALK; PMID 12383247, 12649481, 9484836, 15114347, 23812375, 33961781, 24003208, 12094214, 9330863]
5. EFNA4 (Ephrin-A4) activates [this gene product] [CellCall, CellChatDB, CellPhoneDB, CellTalkDB, DIP, DLRP, EMBRACE, Fantom5, HINT, HPRD, ICELLNET, Ramilowski2015, SignaLink3, connectomeDB2020, iTALK; PMID 10366629, 15114347, 19836338, 33961781, 24003208, 11114742, 23331499, 9267020]
6. EFNB2 (Ephrin-B2) activates [this gene product] [CellChatDB, CellPhoneDB, CellTalkDB, DIP, DLRP, EMBRACE, Fantom5, HINT, HPMR, HPRD, ICELLNET, IntAct, Lit-BM-17, Ramilowski2015, STRING, Wang, connectomeDB2020, iTALK; PMID 12761826, 9330863, 15114347, 19836338, 19875447, 24003208, 128]
7. EFNA3 (Ephrin-A3) activates [this gene product] [CellCall, CellChatDB, CellPhoneDB, CellTalkDB, DLRP, EMBRACE, Fantom5, HPMR, HPRD, ICELLNET, Ramilowski2015, SIGNOR, STRING, Wang, connectomeDB2020, iTALK; PMID 933086312496762, 15114347, 12496762, 24003208, 11114742, 9330863]
8. EFNA2 (Ephrin-A2) activates [this gene product] [CellCall, CellChatDB, CellPhoneDB, CellTalkDB, DIP, DLRP, EMBRACE, Fantom5, HINT, HPMR, ICELLNET, IntAct, Lit-BM-17, Ramilowski2015, SIGNOR, STRING, Wang, connectomeDB2020, iTALK; PMID 9330863, 15114347, 19836338, 24003208, 11114742]
9. EFNB1 (Ephrin-B1) acts on [this gene product] [Baccin2019, CellChatDB, CellPhoneDB, CellTalkDB, DLRP, EMBRACE, ICELLNET, STRING, connectomeDB2020, iTALK; PMID 9330863, 15114347, 28589441, 24003208]
10. FYN (Tyrosine-protein kinase Fyn) inhibits [this gene product] [HPRD, SPIKE, Wang; PMID 12084815, 16713569]
11. PTPRO (Receptor-type tyrosine-protein phosphatase O) acts on [this gene product] [DEPOD, Kinexus; PMID 16680165, 11136979]
12. EFNA4-EFNA3 acts on [this gene product] [EMBRACE, Ramilowski2015; PMID 933086312496762]
13. MAP3K1 (Mitogen-activated protein kinase kinase kinase 1) activates [this gene product] [CA1, Cui2007, Wang; PMID 7997270]
14. PDGFRA (Platelet-derived growth factor receptor alpha) acts on [this gene product] [Cellinker; PMID 32116646]
15. Signalling regulators without a cited paper, each inhibits [this gene product]: BLK, FGR, HCK, LCK, LYN, SRC, YES1 [Wang]
16. EGR2 (E3 SUMO-protein ligase EGR2) induces transcription of [this gene product] [ExTRI, GEREDB, NTNU.Curated; PMID 24574009, 9425139]
17. AR (Androgen receptor) regulates transcription of [this gene product] [HTRIdb; PMID 20610535]
18. FOXO1 (Forkhead box protein O1) induces transcription of [this gene product] [ExTRI, NTNU.Curated; PMID 15688035]
19. FOXP3 (Forkhead box protein P3) regulates transcription of [this gene product] [HTRIdb; PMID 20554955]
20. MESP2 (Mesoderm posterior protein 2) induces transcription of [this gene product] [ExTRI, KEGG-MEDICUS, NTNU.Curated; PMID 16728472]
21. NFIA (Nuclear factor 1 A-type) induces transcription of [this gene product] [SIGNOR; PMID 31838646]
22. NFIB (Nuclear factor 1 B-type) induces transcription of [this gene product] [SIGNOR; PMID 31838646]
23. NFIX (Nuclear factor 1 X-type) induces transcription of [this gene product] [SIGNOR; PMID 31838646]
24. PAX3 (Paired box protein Pax-3) induces transcription of [this gene product] [ExTRI, NTNU.Curated; PMID 15688035]
25. hsa-miR-10a-5p targets the mRNA of [this gene product] [miRTarBase; PMID 22996586]
26. hsa-miR-21* targets the mRNA of [this gene product] [miRTarBase; PMID 32507001]
27. Small molecules without a cited paper, each acts on [this gene product]: 3081361 [CancerDrugsDB]
28. Phosphorylation at Tyr596 by [this gene product] [HPRD, KEA, PhosphoSite, SIGNOR, phosphoELM; PMID 11136979, 8622893]
29. Phosphorylation at Tyr602 by [this gene product] [HPRD, KEA, PhosphoSite, RLIMS-P, SIGNOR, phosphoELM; PMID 11136979, 8622893]; PTPRO [KEA; PMID 11136979]
30. Phosphorylation at Tyr779 by [this gene product] [PhosphoSite]
31. Phosphorylation at Tyr928 by [this gene product] [KEA; PMID 14742708]
32. Binding partners, no direction known: IKBKG [InnateDB, Lit-BM-17; PMID 20098747]

Intercellular roles and location: adhesion, cell adhesion, cell surface, cell surface ligand, extracellular, intracellular, plasma membrane, plasma membrane transmembrane, receptor, transmembrane, transmembrane predicted
NetPath pathways: Epidermal growth factor receptor (EGFR)
SignaLink pathways: Receptor tyrosine kinase

Target: EPHA4
Identifier: P54764
Protein name: Ephrin type-A receptor 4